MNXR197176: reaction in the MetaNetX namespace

Reaction: butanal + 4-hydroxy-5-methyl-3-furanone = (2E)-2-butylidene-4-hydroxy-5-methyl-3(2H)-furanone + H2O
Mass and charge balanced.

The same reaction in each source database:
- MetaCyc RXN-9562: norfuraneol + 1-butanal => (2E)-2-butylidene-4-hydroxy-5-methyl-3(2H)-furanone + H2O
